An enzyme

Reaction:
- (7R)-7-(5-carboxy-5-oxopentanoyl)aminocephalosporinate + D-glutamate = cephalosporin C + 2-oxoglutarate

Reactions in KEGG:
- Cephalosporin C + 2-Oxoglutarate <=> (7R)-7-(5-Carboxy-5-oxopentanoyl)aminocephalosporinate + D-Glutamate (R03063)

Substrates:
- (7R)-7-(5-carboxy-5-oxopentanoyl)aminocephalosporinate; D-glutamate

Products:
- cephalosporin C; 2-oxoglutarate

Pathways:
- Penicillin and cephalosporin biosynthesis (map00311)
- Biosynthesis of secondary metabolites (map01110)

Name of this enzyme: cephalosporin-C transaminase
EC 2.6.1.74
Class: Transferases > Transferring nitrogenous groups > Transaminases
Systematic name: cephalosporin-C:2-oxoglutarate aminotransferase
Also called: cephalosporin C aminotransferase; L-alanine:cephalosporin-C aminotransferase

Comment:
- A number of D-amino acids, including D-alanine, D-aspartate and D-methionine can also act as amino-group donors. Although this enzyme acts on several free D-amino acids, it differs from EC 2.6.1.21, D-alanine transaminase, in that it can use cephalosporin C as an amino donor.

History:
- EC 2.6.1.74 created 1992, modified 2005

References:
- Aretz W and Sauber K. Novel D-amino acid transaminase. Ann N Y Acad Sci 542:366-70 (1988) PMID:3228235
